Organism: Roseobacter denitrificans (strain ATCC 33942 / OCh 114) (Erythrobacter sp. (strain OCh 114)) (Roseobacter denitrificans)

Member: Acyl carrier protein, gene acpP (RD1_3038), UniProt Q164P2
  Location: Cytoplasm
  Function: Carrier of the growing fatty acid chain in fatty acid biosynthesis.
  Evidence for the pathway: by sequence model
Member: Beta-ketoacyl-[acyl-carrier-protein] synthase III, gene fabH (RD1_3156), UniProt Q164C9, EC 2.3.1.180
  malonyl-[ACP] + acetyl-CoA + H(+) = 3-oxobutanoyl-[ACP] + CO2 + CoA [RHEA:12080]
  Location: Cytoplasm
  Evidence for the pathway: by sequence model

Pathway: fatty acid biosynthesis (lipid metabolism) in Roseobacter denitrificans (strain ATCC 33942 / OCh 114) (Erythrobacter sp. (strain OCh 114)) (Roseobacter denitrificans).
